# Cyclin D1-CDK4 complex
Organism: Homo sapiens
Complex Portal accession: CPX-2010
Assembly: Heterodimer

Cyclin-dependent protein kinase activity. Required for G1 to S phase transition of the mitotic cell cycle. Phosphorylation of Rb proteins by cyclin D:CDK4 complexes leads to their partial inactivation which allows transcription of E2F-controlled genes such as cyclin E1, which activates the downstream Cdk2 kinase. Complex formation enables substrate binding to the kinase, leads to a rearrangement of the catalytic site and exposes Thr-172 of CDK4 for phosphorylation and subsequent activation.

Gene Ontology: cyclin D1-CDK4 complex (GO:0097128); cyclin-dependent protein serine/threonine kinase activity (GO:0004693); G1/S transition of mitotic cell cycle (GO:0000082)

Components:
- CDK4 (Cyclin-dependent kinase 4, UniProt P11802), 1 copy
- CCND1 (G1/S-specific cyclin-D1, UniProt P24385), 1 copy

EC: 2.7.11.22
Reactome: R-HSA-113844, R-HSA-75812, R-HSA-75814, R-HSA-68331
PDB structures: 2w9f, 2w9z, 2w99, 2w96
ChEMBL targets: CHEMBL1907601
Evidence: physical interaction evidence used in manual assertion (ECO:0000353); intact:EBI-519196